pyrrolidine dithiocarbamic acid
Oryctolagus cuniculus, Comparative Toxicogenomics Database, MeSH C020972

Pyrrolidine dithiocarbamic acid results in decreased expression of protein:
- ABCB1 (PMID 26343984)

Pyrrolidine dithiocarbamic acid affects the localization of protein:
- RELA (PMID 26343984)

Interactions in context:
- pyrrolidine dithiocarbamic acid inhibits the reaction [riddelliine results in increased expression of IL6 mRNA] (PMID 21890516)
- pyrrolidine dithiocarbamic acid inhibits the reaction [riddelliine results in increased expression of TNF mRNA] (PMID 21890516)
